Organism: Antrodia cinnamomea S27
Core enzymes: TC (AstC), TC (AstC)

Genes, in cluster order
- ancA (Antcin__000052; Antcin_:cds.g52.t1; 495 aa, -): HAD-like terpene cyclase AncA
- ancB (Antcin__000053; Antcin_:cds.g53.t1; 578 aa, -): cytochrome P450 monooxygenase AncB
- ancC (Antcin__000054; Antcin_:cds.g54.t1; 495 aa, +): HAD-like terpene cyclase AncC
- ancD (Antcin__000055; Antcin_:cds.g55.t1; 539 aa, -): cytochrome P450 monooxygenase AncD
- ancE (Antcin__000057; Antcin_:cds.g57.t1; 324 aa, -): short-chain dehydrogenase/reductase AncE

References: PMID 36583947, doi:10.1002/anie.202215566

The cluster makes (-)-antrocin/(+)-isoantrocin/(R)-trans-gamma-monocyclofarnesol (FunBGCs FBGC00437).